Left side:
- (3S)-3-hydroxydodecanoyl-CoA [(S)-3-hydroxylauroyl-CoA(4−)]: CHEBI:62558; formula C33H54N7O18P3S, charge -4; SMILES CCCCCCCCC[C@H](O)CC(=O)SCCNC(=O)CCNC(=O)[C@H](O)C(C)(C)COP(=O)([O-])OP(=O)([O-])OC[C@H]1O[C@@H](n2cnc3c(N)ncnc32)[C@H](O)[C@@H]1OP(=O)([O-])[O-]
- NAD(+) [NAD(1−)]: CHEBI:57540; formula C21H26N7O14P2, charge -1; SMILES NC(=O)c1ccc[n+]([C@@H]2O[C@H](COP(=O)([O-])OP(=O)([O-])OC[C@H]3O[C@@H](n4cnc5c(N)ncnc54)[C@H](O)[C@@H]3O)[C@@H](O)[C@H]2O)c1
Right side:
- 3-oxododecanoyl-CoA [3-oxolauroyl-CoA(4−)]: CHEBI:62615; formula C33H52N7O18P3S, charge -4; SMILES CCCCCCCCCC(=O)CC(=O)SCCNC(=O)CCNC(=O)[C@H](O)C(C)(C)COP(=O)([O-])OP(=O)([O-])OC[C@H]1O[C@@H](n2cnc3c(N)ncnc32)[C@H](O)[C@@H]1OP(=O)([O-])[O-]
- NADH [NADH(2−)]: CHEBI:57945; formula C21H27N7O14P2, charge -2; SMILES NC(=O)C1=CN([C@@H]2O[C@H](COP(=O)([O-])OP(=O)([O-])OC[C@H]3O[C@@H](n4cnc5c(N)ncnc54)[C@H](O)[C@@H]3O)[C@@H](O)[C@H]2O)C=CC1
- H(+) [hydron]: CHEBI:15378; formula H, charge 1; SMILES [H+]
Reaction SMILES (left to right): CCCCCCCCC[C@H](O)CC(=O)SCCNC(=O)CCNC(=O)[C@H](O)C(C)(C)COP(=O)([O-])OP(=O)([O-])OC[C@H]1O[C@@H](N2C=NC3=C2N=CN=C3N)[C@H](O)[C@@H]1OP(=O)([O-])[O-].NC(=O)C1=CC=C[N+]([C@@H]2O[C@H](COP(=O)([O-])OP(=O)([O-])OC[C@H]3O[C@@H](N4C=NC5=C4N=CN=C5N)[C@H](O)[C@@H]3O)[C@@H](O)[C@H]2O)=C1>>CCCCCCCCCC(=O)CC(=O)SCCNC(=O)CCNC(=O)[C@H](O)C(C)(C)COP(=O)([O-])OP(=O)([O-])OC[C@H]1O[C@@H](N2C=NC3=C2N=CN=C3N)[C@H](O)[C@@H]1OP(=O)([O-])[O-].NC(=O)C1=CN([C@@H]2O[C@H](COP(=O)([O-])OP(=O)([O-])OC[C@H]3O[C@@H](N4C=NC5=C4N=CN=C5N)[C@H](O)[C@@H]3O)[C@@H](O)[C@H]2O)C=CC1.[H+]
Status: approved, chemically balanced.

Enzymes curated in Swiss-Prot (6 proteins, 5 organisms):
- Arabidopsis thaliana (Mouse-ear cress): MFP2, Peroxisomal fatty acid beta-oxidation multifunctional protein MFP2 (Q9ZPI5; physiological direction left-to-right; experimental; PMID:20463021); AIM1, Peroxisomal fatty acid beta-oxidation multifunctional protein AIM1 (Q9ZPI6; physiological direction left-to-right; experimental; PMID:20463021)
- Homo sapiens (Human): HADHA, Trifunctional enzyme subunit alpha, mitochondrial (P40939; physiological direction left-to-right; experimental; PMID:8163672)
- Mus musculus (Mouse): Hadha, Trifunctional enzyme subunit alpha, mitochondrial (Q8BMS1; physiological direction left-to-right; by similarity)
- Rattus norvegicus (Rat): Hadha, Trifunctional enzyme subunit alpha, mitochondrial (Q64428; physiological direction left-to-right; by similarity)
- Sus scrofa (Pig): HADHA, Trifunctional enzyme subunit alpha, mitochondrial (Q29554; physiological direction left-to-right; by similarity)

Literature: PMID:8163672, PMID:20463021

These participants make up RHEA:31179: (3S)-3-hydroxydodecanoyl-CoA + NAD(+) = 3-oxododecanoyl-CoA + NADH + H(+)
Gene Ontology function: GO:0003857 (3S)-3-hydroxyacyl-CoA dehydrogenase (NAD+) activity
Cross-references: Reactome R-HSA-77254.4; KEGG R04741
Specific form of: a medium-chain (3S)-3-hydroxyacyl-CoA + NAD(+) = a medium-chain 3-oxoacyl-CoA + NADH + H(+) (RHEA:78919)
